A, BH4 biosynthesis pathway
Tetrahydrobiopterin Biosynthesis as a Potential Target of the Kynurenine Pathway Metabolite Xanthurenic Acid. Hirohito Haruki, et al. J Biol Chem. 2016 Jan 8;291(2):652-657. PMC4705385, F1

A, BH4 biosynthesis pathway. SPR is the last enzyme in the de novo BH4synthesis (black arrow). SPR also catalyzes reduction of sepiapterin in the salvage pathway (gray arrow). Alternative enzymes that complement activity of SPR exist, depending on cell types. * indicates low activity in human brain. DHFR, dihydrofolate reductase. Dashed arrow, non-enzymatic reaction. B, tryptophan metabolites of the kynurenine pathway (black arrow) and the melatonin synthesis pathway (gray arrow). TPH, tryptophan hydroxylase; 5-HTP, 5-hydroxytryptophan.
